Kinetic measurements of one enzymatic reaction
Anisodus tanguticus: hyoscyamine (6S)-dioxygenase (EC 1.14.11.11).
  forward direction; rate law Michaelis-Menten; recombinant; pH 7.4, 30 °C; concentration((6S)-Hydroxyhyoscyamine) 5e-06 to 0.0001 M, Vmax 4.2e-06 ± 3e-07 katal g^-1, concentration(2-Oxoglutarate) 0.001 M, Km((6S)-Hydroxyhyoscyamine) 1.7e-05 ± 2e-07 M, concentration(unknown compound) 0.005 to 0.0125 mg/ml

Reaction: O2 + 2-Oxoglutarate + (6S)-Hydroxyhyoscyamine <-> H2O + CO2 + Succinate + Scopolamine (SABIO-RK)